CylE protein
KEGG ortholog K11052
Symbol: cylE

Functional classification
* KEGG Orthology (KO) > Brite Hierarchies > Protein families: signaling and cellular processes > Bacterial toxins
* Bacterial toxins > Type II toxins: Membrane damaging toxins > Pore-forming toxins, Other

References
* Rajagopal L. Understanding the regulation of Group B Streptococcal virulence factors. Future Microbiol 4:201-21 (2009) doi:10.2217/17460913.4.2.201
* Hensler ME et al. Group B streptococcal beta-hemolysin/cytolysin directly impairs cardiomyocyte viability and function. PLoS One 3:e2446 (2008) doi:10.1371/journal.pone.0002446
* Spellerberg B et al. Identification of genetic determinants for the hemolytic activity of Streptococcus agalactiae by ISS1 transposition. J Bacteriol 181:3212-9 (1999) doi:10.1128/JB.181.10.3212-3219.1999
